Pathway: terpenoid biosynthesis
Organism: Cinnamomum tenuipile (Alseodaphne mollis)

Class: Secondary metabolite biosynthesis

Member: Geraniol synthase, chloroplastic, gene GerS, UniProt Q8GUE4, EC 3.1.7.11
  (2E)-geranyl diphosphate + H2O = (2E)-geraniol + diphosphate [RHEA:32679] PMID:15680985
  Cofactors: Mg(2+), Mn(2+)
  Location: Plastid, chloroplast
  Function: Monoterpene synthase that catalyzes the formation of geraniol from geranyl diphosphate.
